Nogales2020 - Genome-scale metabolic network of Pseudomonas putida (iJN1462) (BioModels BIOMD0000001093): Indole alkaloid biosynthesis
Organism: Pseudomonas putida
1 reaction and 1 gene.
The model assigns no subsystems; reactions are grouped by the KEGG pathway of their KEGG reaction, so a group may be only a fragment of its pathway.

reaction | equation | compartment | EC | gene rule | PMID
L-Tryptophan decarboxy-lyase | H+ + L-Tryptophan → CO2 + Tryptamine cytosol | cytosol | 4.1.1.28 | PP_2552 | -